cis-1,2-dihydroxybenzoate (cpd03762) in ModelSEED biochemistry

formula C7H7O4, charge -1, mass 155.0; SMILES O=C([O-])[C@@]1(O)C=CC=C[C@@H]1O; InChIKey PUCYIVFXTPWJDD-CAHLUQPWSA-M

Synonyms: (1R,6S)-1,6-dihydroxycyclohexa-2,4-diene-1-carboxylate; (1R,2S)-1,2-dihydroxycyclohexa-3,5-diene-1-carboxylate; (1R,6S)-1,6-Dihydroxycyclohexa-2,4-diene-1-carboxylate; 1,2-cis-dihydroxybenzoate; 1,2-dihydroxycyclohexa-3,5-diene-1-carboxylate; 1,6-cis-dihydroxybenzoate; 1,6-Dihydroxy-cis-2,4-cyclohexadiene-1-carboxylic acid; 1,6-dihydroxycyclohexa-2,4-diene-1-carboxylate

KEGG C06321; MetaCyc CPD-290; ChEBI 60129; BiGG bz12diol

Formed in:
- NADH + O2 + H+ + Benzoate => NAD + cis-1,2-dihydroxybenzoate (rxn03897, EC 1.14.12.10)
- NADPH + O2 + H+ + Benzoate => NADP + cis-1,2-dihydroxybenzoate (rxn03898, EC 1.14.12.10)
Consumed in:
- NAD + cis-1,2-dihydroxybenzoate => NADH + CO2 + Catechol (rxn00584, EC 1.3.1.25)